Organism: Homo sapiens
Source: Phospho.ELM

Substrates and sites (17):
- DLG1 (discs large MAGUK scaffold protein 1): S232 YEEITLERGNSGLGFSIAGGT; PMID 12933808
- GFAP (glial fibrillary acidic protein): S13 RRRITSAARRSYVSSGEMMVG; S17 TSAARRSYVSSGEMMVGGLAP; S38 GRRLGPGTRLSLARMPPPLPT; PMID 2155236, 7822264
- QDPR (quinoid dihydropteridine reductase): S223 HDWITGKNRPSSGSLIQVVTT; PMID 8137944
- PEA15 (proliferation and apoptosis adaptor protein 15): S116 KKYKDIIRQPSEEEIIKLAPP; PMID 9721757
- KCND2 (potassium voltage-gated channel subfamily D member 2): S438 ARLARIRAAKSGSANAYMQSK; S459 RNGLLSNQLQSSEDEQAFVSK; PMID 15071113
- TH (tyrosine hydroxylase): S19 PQAKGFRRAVSELDAKQAEAI; PMID 1680128
- GRIA1 (glutamate ionotropic receptor AMPA type subunit 1): S849 MKGFCLIPQQSINEAIRTSTL; PMID 12609872, 12392933, 20089902
- VPS72 (vacuolar protein sorting 72 homolog): T86 EEPRRKRRVVTKAYKEPLKSL; T137 SDSRKSMRQSTAEHTRQTFLR; T168 RKGPHCERPLTQEELLREAKI; PMID 7702631
- CEBPB (CCAAT enhancer binding protein beta): S325 KKVEQLSRELSTLRNLFKQLP; PMID 1314426
- ADCY3 (adenylate cyclase 3): S1076 NTVNVASRMESTGVMGNIQVV; PMID 9768837
- CREB1 (cAMP responsive element binding protein 1): S133 KRREILSRRPSYRKILNDLSS; S142 PSYRKILNDLSSDAPGVPRIE; PMID 7958915
- HSF1 (heat shock transcription factor 1): S230 HSMPKYSRQFSLEHVHGSGPY; PMID 11447121
- FLNA (filamin A): S2523 KAKVTGPRLVSNHSLHETSSV; PMID 11290523
- KRT18 (keratin 18): S53 GSRISVSRSTSFRGGMGSGGL; PMID 7523419
- CFL2 (cofilin 2): S24 VFNDMKVRKSSTQEEIKKRKK; PMID 9677407
- PLCB3 (phospholipase C beta 3): S537 LEKPSLEPQKSLGDEGLNRGP; PMID 11325525
- ATP2A2 (ATPase sarcoplasmic/endoplasmic reticulum Ca2+ transporting 2): S38 QVKKLKERWGSNELPAEEGKT; PMID 7929371

Kinase or kinase group: CaM-KII group
